Reaction catalysed:
- 5-amino-1-(5-phospho-beta-D-ribosyl)imidazole + S-adenosyl-L-methionine = 4-amino-2-methyl-5-(phosphooxymethyl)pyrimidine + CO + 5'-deoxyadenosine + formate + L-methionine + 3 H(+)
Rhea reactions: 5-amino-1-(5-phospho-beta-D-ribosyl)imidazole + S-adenosyl-L-methionine = 4-amino-2-methyl-5-(phosphooxymethyl)pyrimidine + CO + 5'-deoxyadenosine + formate + L-methionine + 3 H(+) (RHEA:24840)
Cofactors recorded on its proteins: [4Fe-4S] cluster (439)
Pathways recorded on its proteins:
- Cofactor biosynthesis; thiamine diphosphate biosynthesis (438)
- Cofactor biosynthesis; thiamine diphosphate biosynthesis; thiamine phosphate from 4-amino-2-methyl-5-diphosphomethylpyrimidine and 4-methyl-5-(2-phosphoethyl)-thiazole (1)

Swiss-Prot proteins (439 in 432 organisms):
- Acaryochloris marina (strain MBIC 11017): thiC (B0CCG9)
- Acidithiobacillus ferrooxidans (strain ATCC 23270 / DSM 14882 / CIP 104768 / NCIMB 8455) (Ferrobacillus ferrooxidans (strain ATCC 23270)): thiC (B7J7C4)
- Acidithiobacillus ferrooxidans (strain ATCC 53993 / BNL-5-31) (Leptospirillum ferrooxidans (ATCC 53993)): thiC (B5EQ61)
- Acidovorax ebreus (strain TPSY) (Diaphorobacter sp. (strain TPSY)): thiC (B9MFQ3)
- Acidovorax sp. (strain JS42): thiC (A1WBZ7)
- Acinetobacter baumannii (strain AB0057): thiC (B7I331)
- Acinetobacter baumannii (strain AB307-0294): thiC (B7H1M6)
- Acinetobacter baumannii (strain ACICU): thiC (B2I1W2)
- Acinetobacter baumannii (strain ATCC 17978 / DSM 105126 / CIP 53.77 / LMG 1025 / NCDC KC755 / 5377): thiC (A3M1D2)
- Acinetobacter baumannii (strain AYE): thiC (B0VDF1)
- Acinetobacter baumannii (strain SDF): thiC (B0VMD7)
- Acinetobacter baylyi (strain ATCC 33305 / BD413 / ADP1): thiC (Q6FFB6)
- Afipia carboxidovorans (strain ATCC 49405 / DSM 1227 / KCTC 32145 / OM5) (Oligotropha carboxidovorans): thiC (B6JI86)
- Agrobacterium fabrum (strain C58 / ATCC 33970) (Agrobacterium tumefaciens (strain C58)): thiC (Q8UCC9)
- Albidiferax ferrireducens (strain ATCC BAA-621 / DSM 15236 / T118) (Rhodoferax ferrireducens): thiC (Q21XR6)
- Aliivibrio fischeri (strain ATCC 700601 / ES114) (Vibrio fischeri): thiC (Q5E8W9)
- Aliivibrio fischeri (strain MJ11) (Vibrio fischeri): thiC (B5FF66)
- Aliivibrio salmonicida (strain LFI1238) (Vibrio salmonicida (strain LFI1238)): thiC (B6EGV1)
- Alkaliphilus metalliredigens (strain QYMF): thiC (A6TVU5)
- Alkaliphilus oremlandii (strain OhILAs) (Clostridium oremlandii (strain OhILAs)): thiC (A8MEI9)
- Alteromonas mediterranea (strain DSM 17117 / CIP 110805 / LMG 28347 / Deep ecotype): thiC (B4S2W4)
- Anaeromyxobacter dehalogenans (strain 2CP-C): thiC (Q2IID8)
- Anaeromyxobacter dehalogenans (strain ATCC BAA-258 / DSM 21875 / 2CP-1): thiC (B8JAC3)
- Anaeromyxobacter sp. (strain Fw109-5): thiC (A7HCC3)
- Anaeromyxobacter sp. (strain K): thiC (B4UDM7)
- Anaplasma marginale (strain St. Maries): thiC (Q5PB42)
- Anaplasma phagocytophilum (strain HZ): thiC (Q2GKB1)
- Aquifex aeolicus (strain VF5): thiC (O67259)
- Arabidopsis thaliana (Mouse-ear cress): THIC (O82392)
- Archaeoglobus fulgidus (strain ATCC 49558 / DSM 4304 / JCM 9628 / NBRC 100126 / VC-16): thiC (O30259)
- Aromatoleum aromaticum (strain DSM 19018 / LMG 30748 / EbN1) (Azoarcus sp. (strain EbN1)): thiC (Q5P6L3)
- Azoarcus olearius: thiC (A1K3Q2)
- Bacillus anthracis: thiC (Q81WY7)
- Bacillus anthracis (strain A0248): thiC (C3P178)
- Bacillus anthracis (strain CDC 684 / NRRL 3495): thiC (C3LEJ7)
- Bacillus cereus (strain 03BB102): thiC (C1EZL5)
- Bacillus cereus (strain AH187): thiC (B7HX62)
- Bacillus cereus (strain AH820): thiC (B7JGF0)
- Bacillus cereus (strain ATCC 10987 / NRS 248): thiC (P61423)
- Bacillus cereus (strain ATCC 14579 / DSM 31 / CCUG 7414 / JCM 2152 / NBRC 15305 / NCIMB 9373 / NCTC 2599 / NRRL B-3711): thiC (Q815D5)
- Bacillus cereus (strain B4264): thiC (B7HEM8)
- Bacillus cereus (strain G9842): thiC (B7IPY9)
- Bacillus cereus (strain Q1): thiC (B9J5N4)
- Bacillus cereus (strain ZK / E33L): thiC (Q631C7)
- Bacillus cytotoxicus (strain DSM 22905 / CIP 110041 / 391-98 / NVH 391-98): thiC (A7GUZ5)
- Bacillus licheniformis (strain ATCC 14580 / DSM 13 / JCM 2505 / CCUG 7422 / NBRC 12200 / NCIMB 9375 / NCTC 10341 / NRRL NRS-1264 / Gibson 46): thiC (Q65M65)
- Bacillus mycoides (strain KBAB4) (Bacillus weihenstephanensis): thiC (A9VR68)
- Bacillus pumilus (strain SAFR-032): thiC (A8FFR8)
- Bacillus subtilis (strain 168): thiC (P45740)
- Bacillus thuringiensis (strain Al Hakam): thiC (A0RL17)
- Bacillus thuringiensis subsp. konkukian (strain 97-27): thiC (Q6HB59)
- Bacillus velezensis (strain DSM 23117 / BGSC 10A6 / LMG 26770 / FZB42) (Bacillus amyloliquefaciens subsp. plantarum): thiC (A7Z2P5)
- Bacteroides fragilis (strain ATCC 25285 / DSM 2151 / CCUG 4856 / JCM 11019 / LMG 10263 / NCTC 9343 / Onslow / VPI 2553 / EN-2): thiC (Q5LCA5)
- Bacteroides fragilis (strain YCH46): thiC (Q64T99)
- Bacteroides thetaiotaomicron (strain ATCC 29148 / DSM 2079 / JCM 5827 / CCUG 10774 / NCTC 10582 / VPI-5482 / E50): thiC (Q8AA15)
- Bartonella bacilliformis (strain ATCC 35685 / KC583 / Herrer 020/F12,63): thiC (A1US11)
- Bartonella henselae (strain ATCC 49882 / DSM 28221 / CCUG 30454 / Houston 1) (Rochalimaea henselae): thiC (Q6G477)
- Bartonella quintana (strain Toulouse) (Rochalimaea quintana): thiC (Q6G099)
- Bartonella tribocorum (strain DSM 28219 / CCUG 45778 / CIP 105476 / IBS 506): thiC (A9IRH7)
- Baumannia cicadellinicola subsp. Homalodisca coagulata: thiC (Q1LU45)
- Bifidobacterium longum (strain NCC 2705): thiE/thiC (Q8G7X1)
- Bordetella avium (strain 197N): thiC (Q2L083)
- Bordetella bronchiseptica (strain ATCC BAA-588 / NCTC 13252 / RB50) (Alcaligenes bronchisepticus): thiC (Q7WQM6)
- Bordetella parapertussis (strain 12822 / ATCC BAA-587 / NCTC 13253): thiC (Q7W1Q0)
- Bordetella pertussis (strain Tohama I / ATCC BAA-589 / NCTC 13251): thiC (Q7W0D7)
- Bordetella petrii (strain ATCC BAA-461 / DSM 12804 / CCUG 43448 / CIP 107267 / Se-1111R): thiC (A9IFG8)
- Bradyrhizobium diazoefficiens (strain JCM 10833 / BCRC 13528 / IAM 13628 / NBRC 14792 / USDA 110): thiC (Q89FP0)
- Bradyrhizobium sp. (strain BTAi1 / ATCC BAA-1182): thiC (A5EPQ5)
- Bradyrhizobium sp. (strain ORS 278): thiC (A4YZQ6)
- Burkholderia ambifaria (strain ATCC BAA-244 / DSM 16087 / CCUG 44356 / LMG 19182 / AMMD) (Burkholderia cepacia (strain AMMD)): thiC (Q0BGQ9)
- Burkholderia ambifaria (strain MC40-6): thiC (B1YW60)
- Burkholderia cenocepacia (strain ATCC BAA-245 / DSM 16553 / LMG 16656 / NCTC 13227 / J2315 / CF5610) (Burkholderia cepacia (strain J2315)): thiC (B4ED40)
- Burkholderia cenocepacia (strain HI2424): thiC (A0K648)
- Burkholderia lata (strain ATCC 17760 / DSM 23089 / LMG 22485 / NCIMB 9086 / R18194 / 383): thiC (Q39HY9)
- Burkholderia mallei (strain ATCC 23344): thiC (Q62FE9)
- Burkholderia mallei (strain NCTC 10229): thiC (A2S3Z6)
- Burkholderia mallei (strain NCTC 10247): thiC (A3MIG6)
- Burkholderia mallei (strain SAVP1): thiC (A1V2S9)
- Burkholderia multivorans (strain ATCC 17616 / 249): thiC (A9ACX9)
- Burkholderia orbicola (strain AU 1054): thiC (Q1BXK3)
- Burkholderia orbicola (strain MC0-3): thiC (B1JYX0)
- Burkholderia pseudomallei (strain 1106a): thiC (A3NTK3)
- Burkholderia pseudomallei (strain 1710b): thiC (Q3JU20)
- Burkholderia pseudomallei (strain 668): thiC (A3N7W7)
- Burkholderia pseudomallei (strain K96243): thiC (Q63VF5)
- Burkholderia thailandensis (strain ATCC 700388 / DSM 13276 / CCUG 48851 / CIP 106301 / E264): thiC (Q2SUP3)
- Burkholderia vietnamiensis (strain G4 / LMG 22486) (Burkholderia cepacia (strain R1808)): thiC (A4JCZ0)
- Caldanaerobacter subterraneus subsp. tengcongensis (strain DSM 15242 / JCM 11007 / NBRC 100824 / MB4) (Thermoanaerobacter tengcongensis): thiC (Q8R9P1)
- Campylobacter fetus subsp. fetus (strain 82-40): thiC (A0RN29)
- Campylobacter hominis (strain ATCC BAA-381 / DSM 21671 / CCUG 45161 / LMG 19568 / NCTC 13146 / CH001A): thiC (A7I162)
- Campylobacter jejuni (strain RM1221): thiC (Q5HW14)
- Campylobacter jejuni subsp. doylei (strain ATCC BAA-1458 / RM4099 / 269.97): thiC (A7H4T0)
- Campylobacter jejuni subsp. jejuni serotype O:2 (strain ATCC 700819 / NCTC 11168): thiC (Q9PI55)
- Campylobacter jejuni subsp. jejuni serotype O:23/36 (strain 81-176): thiC (A1VYG9)
- Campylobacter jejuni subsp. jejuni serotype O:6 (strain 81116 / NCTC 11828): thiC (A8FKN8)
- Carboxydothermus hydrogenoformans (strain ATCC BAA-161 / DSM 6008 / Z-2901): thiC (Q3AE33)
- Caulobacter sp. (strain K31): thiC (B0T2Q1)
- Caulobacter vibrioides (strain ATCC 19089 / CIP 103742 / CB 15) (Caulobacter crescentus): thiC (Q9A6Q5)
- Caulobacter vibrioides (strain NA1000 / CB15N) (Caulobacter crescentus): thiC (B8GX84)
- Cellvibrio japonicus (strain Ueda107) (Pseudomonas fluorescens subsp. cellulosa): thiC (B3PCK0)
- Chlorobaculum parvum (strain DSM 263 / NCIMB 8327) (Chlorobium vibrioforme subsp. thiosulfatophilum): thiC (B3QPT5)
- Chlorobaculum tepidum (strain ATCC 49652 / DSM 12025 / NBRC 103806 / TLS) (Chlorobium tepidum): thiC (Q8KCH9)
- Chlorobium chlorochromatii (strain CaD3): thiC (Q3ATM0)
- Chlorobium limicola (strain DSM 245 / NBRC 103803 / 6330): thiC (B3EE09)
- Chlorobium luteolum (strain DSM 273 / BCRC 81028 / 2530) (Pelodictyon luteolum): thiC (Q3B2V9)
- Chlorobium phaeobacteroides (strain BS1): thiC (B3EPH6)
- Chlorobium phaeovibrioides (strain DSM 265 / 1930) (Prosthecochloris vibrioformis (strain DSM 265)): thiC (A4SFM6)
- Chromobacterium violaceum (strain ATCC 12472 / DSM 30191 / JCM 1249 / CCUG 213 / NBRC 12614 / NCIMB 9131 / NCTC 9757 / MK): thiC (Q7P1H8)
- Citrobacter koseri (strain ATCC BAA-895 / CDC 4225-83 / SGSC4696): thiC (A8AKS9)
- Clostridioides difficile (strain 630) (Peptoclostridium difficile): thiC (Q186R0)
- Clostridium acetobutylicum (strain ATCC 824 / DSM 792 / JCM 1419 / IAM 19013 / LMG 5710 / NBRC 13948 / NRRL B-527 / VKM B-1787 / 2291 / W): thiC (Q97EU2)
- Clostridium botulinum (strain 657 / Type Ba4): thiC (C3L2Y4)
- Clostridium botulinum (strain ATCC 19397 / Type A): thiC (A7FXG9)
- Clostridium botulinum (strain Hall / ATCC 3502 / NCTC 13319 / Type A): thiC (A5I5Z5)
- Clostridium botulinum (strain Kyoto / Type A2): thiC (C1FVP6)
- Clostridium botulinum (strain Langeland / NCTC 10281 / Type F): thiC (A7GHD2)
- Clostridium botulinum (strain Loch Maree / Type A3): thiC (B1KZJ7)
- Clostridium botulinum (strain Okra / Type B1): thiC (B1ILH9)
- Clostridium kluyveri (strain ATCC 8527 / DSM 555 / NBRC 12016 / NCIMB 10680 / K1): thiC (A5N937)
- Clostridium kluyveri (strain NBRC 12016): thiC (B9E2H5)
- Clostridium novyi (strain NT): thiC (A0Q1U9)
- Clostridium perfringens (strain 13 / Type A): thiC (Q8XMK9)
- Clostridium perfringens (strain ATCC 13124 / DSM 756 / JCM 1290 / NCIMB 6125 / NCTC 8237 / Type A): thiC (Q0TTB7)
- Clostridium perfringens (strain SM101 / Type A): thiC (Q0SV55)
- Clostridium tetani (strain Massachusetts / E88): thiC (Q897B2)
- Colwellia psychrerythraea (strain 34H / ATCC BAA-681) (Vibrio psychroerythus): thiC (Q48A96)
- Corynebacterium diphtheriae (strain ATCC 700971 / NCTC 13129 / Biotype gravis): thiC (P61424)
- Corynebacterium efficiens (strain DSM 44549 / YS-314 / AJ 12310 / JCM 11189 / NBRC 100395): thiC (Q8FPT3)
- Corynebacterium glutamicum (strain ATCC 13032 / DSM 20300 / JCM 1318 / BCRC 11384 / CCUG 27702 / LMG 3730 / NBRC 12168 / NCIMB 10025 / NRRL B-2784 / 534): thiC (Q8NQW7)
- Corynebacterium glutamicum (strain R): thiC (A4QDR7)
- Corynebacterium jeikeium (strain K411): thiC (Q4JVZ0)
- Coxiella burnetii (strain CbuG_Q212) (Coxiella burnetii (strain Q212)): thiC (B6J1X8)
- Coxiella burnetii (strain CbuK_Q154) (Coxiella burnetii (strain Q154)): thiC (B6J5W3)
- Coxiella burnetii (strain Dugway 5J108-111): thiC (A9KGN7)
- Coxiella burnetii (strain RSA 493 / Nine Mile phase I): thiC (Q83EJ0)
- Crocosphaera subtropica (strain ATCC 51142 / BH68) (Cyanothece sp. (strain ATCC 51142)): thiC (B1WW40)
- Cupriavidus metallidurans (strain ATCC 43123 / DSM 2839 / NBRC 102507 / CH34) (Ralstonia metallidurans): thiC (Q1LS28)
- Cupriavidus necator (strain ATCC 17699 / DSM 428 / KCTC 22496 / NCIMB 10442 / H16 / Stanier 337) (Ralstonia eutropha): thiC (Q0KF34)
- Cupriavidus pinatubonensis (strain JMP 134 / LMG 1197) (Cupriavidus necator (strain JMP 134)): thiC (Q476U6)
- Cupriavidus taiwanensis (strain DSM 17343 / BCRC 17206 / CCUG 44338 / CIP 107171 / LMG 19424 / R1) (Ralstonia taiwanensis (strain LMG 19424)): thiC (B2AGF3)
- Cyanothece sp. (strain PCC 7425 / ATCC 29141): thiC (B8HNW1)
- Dechloromonas aromatica (strain RCB): thiC (Q478T2)
- Dehalococcoides mccartyi (strain ATCC BAA-2100 / JCM 16839 / KCTC 5957 / BAV1): thiC (A5FR94)
- Dehalococcoides mccartyi (strain ATCC BAA-2266 / KCTC 15142 / 195) (Dehalococcoides ethenogenes (strain 195)): thiC (Q3Z8E2)
- Dehalococcoides mccartyi (strain CBDB1): thiC (Q3ZXE1)
- Deinococcus geothermalis (strain DSM 11300 / CIP 105573 / AG-3a): thiC (Q1IX15)
- Deinococcus radiodurans (strain ATCC 13939 / DSM 20539 / JCM 16871 / CCUG 27074 / LMG 4051 / NBRC 15346 / NCIMB 9279 / VKM B-1422 / R1): thiC (Q9RYX8)
- Desulfitobacterium hafniense (strain DSM 10664 / DCB-2): thiC (B8FUD2)
- Desulforamulus reducens (strain ATCC BAA-1160 / DSM 100696 / MI-1) (Desulfotomaculum reducens): thiC (A4J8J1)
- Desulforudis audaxviator (strain MP104C): thiC (B1I672)
- Desulfosudis oleivorans (strain DSM 6200 / JCM 39069 / Hxd3) (Desulfococcus oleovorans): thiC (A8ZVP4)
- Desulfotalea psychrophila (strain LSv54 / DSM 12343): thiC (Q6AK99)
- Ectopseudomonas mendocina (strain ymp) (Pseudomonas mendocina): thiC (A4XPW1)
- Ehrlichia canis (strain Jake): thiC (Q3YSI0)
- Ehrlichia chaffeensis (strain ATCC CRL-10679 / Arkansas): thiC (Q2GG37)
- Ehrlichia ruminantium (strain Gardel): thiC (Q5FHG9)
- Ehrlichia ruminantium (strain Welgevonden): thiC (Q5HBN2)
- Erythrobacter litoralis (strain HTCC2594): thiC (Q2N8D9)
- Escherichia coli (strain 55989 / EAEC): thiC (B7LA88)
- Escherichia coli (strain ATCC 8739 / DSM 1576 / NBRC 3972 / NCIMB 8545 / WDCM 00012 / Crooks): thiC (B1IUQ3)
- Escherichia coli (strain K12 / DH10B): thiC (B1XBZ7)
- Escherichia coli (strain K12 / MC4100 / BW2952): thiC (C5A0T5)
- Escherichia coli (strain K12): thiC (P30136)
- Escherichia coli (strain SE11): thiC (B6I5K5)
- Escherichia coli (strain SMS-3-5 / SECEC): thiC (B1LNU6)
- Escherichia coli O127:H6 (strain E2348/69 / EPEC): thiC (B7UPE9)
- Escherichia coli O139:H28 (strain E24377A / ETEC): thiC (A7ZUK9)
- Escherichia coli O157:H7: thiC (Q8X6X9)
- Escherichia coli O157:H7 (strain EC4115 / EHEC): thiC (B5Z090)
- Escherichia coli O17:K52:H18 (strain UMN026 / ExPEC): thiC (B7NFT5)
- Escherichia coli O1:K1 / APEC: thiC (A1AIG5)
- Escherichia coli O45:K1 (strain S88 / ExPEC): thiC (B7MIY0)
- Escherichia coli O6:H1 (strain CFT073 / ATCC 700928 / UPEC): thiC (Q8FB77)
- Escherichia coli O6:K15:H31 (strain 536 / UPEC): thiC (Q0TA71)
- Escherichia coli O7:K1 (strain IAI39 / ExPEC): thiC (B7NRS7)
- Escherichia coli O8 (strain IAI1): thiC (B7M7Q3)
- Escherichia coli O81 (strain ED1a): thiC (B7MRC0)
- Escherichia coli O9:H4 (strain HS): thiC (A8A794)
- Escherichia fergusonii (strain ATCC 35469 / DSM 13698 / CCUG 18766 / IAM 14443 / JCM 21226 / LMG 7866 / NBRC 102419 / NCTC 12128 / CDC 0568-73): thiC (B7LUK8)
- Finegoldia magna (strain ATCC 29328 / DSM 20472 / WAL 2508) (Peptostreptococcus magnus): thiC (B0S3A6)
- Frankia casuarinae (strain DSM 45818 / CECT 9043 / HFP020203 / CcI3): thiC (Q2JG22)
- Fusobacterium nucleatum subsp. nucleatum (strain ATCC 25586 / DSM 15643 / BCRC 10681 / CIP 101130 / JCM 8532 / KCTC 2640 / LMG 13131 / VPI 4355): thiC (Q8RI60)
- Geobacillus kaustophilus (strain HTA426): thiC (Q5L325)
- Geobacillus sp. (strain WCH70): thiC (C5D571)
- Geobacillus thermodenitrificans (strain NG80-2): thiC (A4IK74)
- Geobacter metallireducens (strain ATCC 53774 / DSM 7210 / GS-15): thiC (Q39RJ6)
- Gillisella ampelina (strain ATCC BAA-846 / DSM 112012 / S4) (Agrobacterium vitis): thiC (B9K253)
- Gloeobacter violaceus (strain ATCC 29082 / PCC 7421): thiC (Q7NLK5)
- Gloeothece citriformis (strain PCC 7424) (Cyanothece sp. (strain PCC 7424)): thiC (B7KDN8)
- Gluconobacter oxydans (strain 621H) (Gluconobacter suboxydans): thiC (Q5FNT7)
- Hahella chejuensis (strain KCTC 2396): thiC (Q2SQL8)
- Halalkalibacterium halodurans (strain ATCC BAA-125 / DSM 18197 / FERM 7344 / JCM 9153 / C-125) (Bacillus halodurans): thiC (Q9KBJ4)
- Haloarcula marismortui (strain ATCC 43049 / DSM 3752 / JCM 8966 / VKM B-1809) (Halobacterium marismortui): thiC (Q5V2X0)
- Halobacterium salinarum (strain ATCC 29341 / DSM 671 / R1): thiC (B0R400)
- Halobacterium salinarum (strain ATCC 700922 / JCM 11081 / NRC-1) (Halobacterium halobium): thiC (Q9HRG2)
- Helicobacter hepaticus (strain ATCC 51449 / 3B1): thiC (Q7VFU4)
- Herminiimonas arsenicoxydans: thiC (A4G224)
- Hydrogenovibrio crunogenus (strain DSM 25203 / XCL-2) (Thiomicrospira crunogena): thiC (Q31JC9)
- Idiomarina loihiensis (strain ATCC BAA-735 / DSM 15497 / L2-TR): thiC (Q5QUD0)
- Ignicoccus hospitalis (strain KIN4/I / DSM 18386 / JCM 14125): thiC (A8A8N6)
- Janthinobacterium sp. (strain Marseille) (Minibacterium massiliensis): thiC (A6SUX7)
- Klebsiella pneumoniae subsp. pneumoniae (strain ATCC 700721 / MGH 78578): thiC (A6TGQ1)
- Klebsiella variicola (strain 342) (Klebsiella pneumoniae): thiC (B5XYE4)
- Leptospira borgpetersenii serovar Hardjo-bovis (strain JB197): thiC (Q04VF1)
- Leptospira borgpetersenii serovar Hardjo-bovis (strain L550): thiC (Q04Y23)
- Leptospira interrogans serogroup Icterohaemorrhagiae serovar Lai (strain 56601): thiC (Q8F7G5)
- Leptospira interrogans serogroup Icterohaemorrhagiae serovar copenhageni (strain Fiocruz L1-130): thiC (Q72NZ8)
- Leptothrix cholodnii (strain ATCC 51168 / LMG 8142 / SP-6) (Leptothrix discophora (strain SP-6)): thiC (B1Y5I3)
- Mesorhizobium japonicum (strain LMG 29417 / CECT 9101 / MAFF 303099) (Mesorhizobium loti (strain MAFF 303099)): thiC (Q98AZ3)
- Methanocaldococcus jannaschii (strain ATCC 43067 / DSM 2661 / JAL-1 / JCM 10045 / NBRC 100440) (Methanococcus jannaschii): thiC (Q58432)
- Methanococcus aeolicus (strain ATCC BAA-1280 / DSM 17508 / OCM 812 / Nankai-3): thiC (A6UT74)
- Methanococcus maripaludis (strain C5 / ATCC BAA-1333): thiC (A4G002)
- Methanococcus maripaludis (strain C6 / ATCC BAA-1332): thiC (A9A8A9)
- Methanococcus maripaludis (strain C7 / ATCC BAA-1331): thiC (A6VIH6)
- Methanococcus maripaludis (strain DSM 14266 / JCM 13030 / NBRC 101832 / S2 / LL): thiC (P61428)
- Methanococcus vannielii (strain ATCC 35089 / DSM 1224 / JCM 13029 / OCM 148 / SB): thiC (A6URG5)
- Methanocorpusculum labreanum (strain ATCC 43576 / DSM 4855 / Z): thiC (A2SU66)
- Methanoculleus marisnigri (strain ATCC 35101 / DSM 1498 / JR1): thiC (A3CVT7)
- Methanopyrus kandleri (strain AV19 / DSM 6324 / JCM 9639 / NBRC 100938): thiC (Q8TZ33)
- Methanoregula boonei (strain DSM 21154 / JCM 14090 / 6A8): thiC (A7I8Q1)
- Methanosarcina acetivorans (strain ATCC 35395 / DSM 2834 / JCM 12185 / C2A): thiC1 (Q8TPW4), thiC2 (Q8TI28)
- Methanosarcina barkeri (strain Fusaro / DSM 804): thiC1 (Q46EW5), thiC2 (Q46AN2)
- Methanosarcina mazei (strain ATCC BAA-159 / DSM 3647 / Goe1 / Go1 / JCM 11833 / OCM 88) (Methanosarcina frisia): thiC1 (Q8Q0F4), thiC2 (Q8PY39)
- Methanosphaera stadtmanae (strain ATCC 43021 / DSM 3091 / JCM 11832 / MCB-3): thiC1 (Q2NHI8), thiC2 (Q2NHG6)
- Methanosphaerula palustris (strain ATCC BAA-1556 / DSM 19958 / E1-9c): thiC (B8GKY4)
- Methanospirillum hungatei JF-1 (strain ATCC 27890 / DSM 864 / NBRC 100397 / JF-1): thiC (Q2FQY7)
- Methanothermobacter thermautotrophicus (strain ATCC 29096 / DSM 1053 / JCM 10044 / NBRC 100330 / Delta H) (Methanobacterium thermoautotrophicum): thiC1 (O27586), thiC2 (O27617)
- Methylibium petroleiphilum (strain ATCC BAA-1232 / LMG 22953 / PM1): thiC (A2SG83)
- Methylococcus capsulatus (strain ATCC 33009 / NCIMB 11132 / Bath): thiC (Q603T9)
- Microcystis aeruginosa (strain NIES-843 / IAM M-2473): thiC (B0JSK4)
- Moorella thermoacetica (strain ATCC 39073 / JCM 9320): thiC (Q2RIM5)
- Mycobacterium avium (strain 104): thiC (A0QLS0)
- Mycobacterium bovis (strain ATCC BAA-935 / AF2122/97): thiC (P66912)
- Mycobacterium bovis (strain BCG / Pasteur 1173P2): thiC (A1KFP5)
- Mycobacterium bovis (strain BCG / Tokyo 172 / ATCC 35737 / TMC 1019): thiC (C1AK99)
- Mycobacterium leprae (strain Br4923): thiC (B8ZU90)
- Mycobacterium leprae (strain TN): thiC (Q9ZBL0)
- Mycobacterium marinum (strain ATCC BAA-535 / M): thiC (B2HQM5)
- Mycobacterium tuberculosis (strain ATCC 25177 / H37Ra): thiC (A5TZE9)
- Mycobacterium tuberculosis (strain ATCC 25618 / H37Rv): thiC (P9WG79)
- Mycobacterium tuberculosis (strain CDC 1551 / Oshkosh): thiC (P9WG78)
- Mycobacterium ulcerans (strain Agy99): thiC (A0PTS1)
- Mycobacteroides abscessus (strain ATCC 19977 / DSM 44196 / CCUG 20993 / CIP 104536 / JCM 13569 / NCTC 13031 / TMC 1543 / L948) (Mycobacterium abscessus): thiC (B1MIP8)
- Mycolicibacterium paratuberculosis (strain ATCC BAA-968 / K-10) (Mycobacterium paratuberculosis): thiC (P61426)
- Myxococcus xanthus (strain DK1622): thiC (Q1D4L3)
- Natronomonas pharaonis (strain ATCC 35678 / DSM 2160 / CIP 103997 / JCM 8858 / NBRC 14720 / NCIMB 2260 / Gabara) (Halobacterium pharaonis): thiC (Q3IRP7)
- Nautilia profundicola (strain ATCC BAA-1463 / DSM 18972 / AmH): thiC (B9L811)
- Neisseria gonorrhoeae (strain ATCC 700825 / FA 1090): thiC (Q5F588)
- Neisseria meningitidis serogroup A / serotype 4A (strain DSM 15465 / Z2491): thiC (Q9JWF3)
- Neisseria meningitidis serogroup B (strain ATCC BAA-335 / MC58): thiC (Q9JXI0)
- Neisseria meningitidis serogroup C (strain 053442): thiC (A9M0A4)
- Neisseria meningitidis serogroup C / serotype 2a (strain ATCC 700532 / DSM 15464 / FAM18): thiC (A1KWC0)
- Nitratiruptor sp. (strain SB155-2): thiC (A6Q2K1)
- Nitrobacter hamburgensis (strain DSM 10229 / NCIMB 13809 / X14): thiC (Q1QJD3)
- Nitrobacter winogradskyi (strain ATCC 25391 / DSM 10237 / CIP 104748 / NCIMB 11846 / Nb-255): thiC (Q3SPS0)
- Nitrosococcus oceani (strain ATCC 19707 / BCRC 17464 / JCM 30415 / NCIMB 11848 / C-107): thiC (Q3J7C1)
- Nitrosomonas europaea (strain ATCC 19718 / CIP 103999 / KCTC 2705 / NBRC 14298): thiC (Q82Y50)
- Nitrosomonas eutropha (strain DSM 101675 / C91 / Nm57): thiC (Q0AJI9)
- Nitrosospira multiformis (strain ATCC 25196 / NCIMB 11849 / C 71): thiC (Q2Y6P4)
- Nocardia farcinica (strain IFM 10152): thiC (Q5YNS3)
- Nostoc punctiforme (strain ATCC 29133 / PCC 73102): thiC (B2J323)
- Nostoc sp. (strain PCC 7120 / SAG 25.82 / UTEX 2576): thiC (Q8YY69)
- Novosphingobium aromaticivorans (strain ATCC 700278 / DSM 12444 / CCUG 56034 / CIP 105152 / NBRC 16084 / F199): thiC (Q2G7A9)
- Paraburkholderia phymatum (strain DSM 17167 / CIP 108236 / LMG 21445 / STM815) (Burkholderia phymatum): thiC (B2JJF7)
- Paraburkholderia phytofirmans (strain DSM 17436 / LMG 22146 / PsJN) (Burkholderia phytofirmans): thiC (B2SXY6)
- Paraburkholderia xenovorans (strain LB400): thiC (Q13WN4)
- Paracidovorax citrulli (strain AAC00-1) (Acidovorax citrulli): thiC (A1TKD9)
- Paracoccus denitrificans (strain Pd 1222): thiC (A1B684)
- Paramagnetospirillum magneticum (strain ATCC 700264 / AMB-1) (Magnetospirillum magneticum): thiC (Q2WAV0)
- Parasynechococcus marenigrum (strain WH8102): thiC (Q7U9W2)
- Parvibaculum lavamentivorans (strain DS-1 / DSM 13023 / NCIMB 13966): thiC (A7HV30)
- Pectobacterium atrosepticum (strain SCRI 1043 / ATCC BAA-672) (Erwinia carotovora subsp. atroseptica): thiC (Q6DAM0)
- Pelodictyon phaeoclathratiforme (strain DSM 5477 / BU-1): thiC (B4SBF6)
- Pelotomaculum thermopropionicum (strain DSM 13744 / JCM 10971 / SI): thiC (A5D4K5)
- Photobacterium profundum (strain SS9): thiC (Q6LVY0)
- Photorhabdus laumondii subsp. laumondii (strain DSM 15139 / CIP 105565 / TT01) (Photorhabdus luminescens subsp. laumondii): thiC (Q7N963)
- Picosynechococcus sp. (strain ATCC 27264 / PCC 7002 / PR-6) (Agmenellum quadruplicatum): thiC (B1XIG4)
- Polaromonas naphthalenivorans (strain CJ2): thiC (A1VI67)
- Polaromonas sp. (strain JS666 / ATCC BAA-500): thiC (Q12HI8)
- Porphyromonas gingivalis (strain ATCC 33277 / DSM 20709 / CIP 103683 / JCM 12257 / NCTC 11834 / 2561): thiC (B2RH34)
- Porphyromonas gingivalis (strain ATCC BAA-308 / W83): thiC (Q7MT71)
- Prochlorococcus marinus (strain AS9601): thiC (A2BTJ3)
- Prochlorococcus marinus (strain MIT 9211): thiC (A9BD54)
- Prochlorococcus marinus (strain MIT 9215): thiC (A8G7B7)
- Prochlorococcus marinus (strain MIT 9301): thiC (A3PFA2)
- Prochlorococcus marinus (strain MIT 9303): thiC (A2C642)
- Prochlorococcus marinus (strain MIT 9312): thiC (Q318D0)
- Prochlorococcus marinus (strain MIT 9313): thiC (Q7V906)
- Prochlorococcus marinus (strain MIT 9515): thiC (A2BYZ5)
- Prochlorococcus marinus (strain NATL1A): thiC (A2C559)
- Prochlorococcus marinus (strain NATL2A): thiC (Q46IK0)
- Prochlorococcus marinus (strain SARG / CCMP1375 / SS120): thiC (Q7V9Q8)
- Prochlorococcus marinus subsp. pastoris (strain CCMP1986 / NIES-2087 / MED4): thiC (Q7UZP7)
- Prosthecochloris aestuarii (strain DSM 271 / SK 413): thiC (B4S9A9)
- Pseudoalteromonas translucida (strain TAC 125): thiC (Q3IFN9)
- Pseudomonas aeruginosa (strain ATCC 15692 / DSM 22644 / CIP 104116 / JCM 14847 / LMG 12228 / 1C / PRS 101 / PAO1): thiC (Q9HUJ2)
- Pseudomonas aeruginosa (strain LESB58): thiC (B7V362)
- Pseudomonas aeruginosa (strain UCBPP-PA14): thiC (Q02F45)
- Pseudomonas entomophila (strain DSM 28517 / CCUG 61470 / CECT 7985 / L48): thiC (Q1I419)
- Pseudomonas fluorescens (strain ATCC BAA-477 / NRRL B-23932 / Pf-5): thiC (Q4KJA1)
- Pseudomonas fluorescens (strain Pf0-1): thiC (Q3KJ20)
- Pseudomonas paraeruginosa (strain DSM 24068 / PA7) (Pseudomonas aeruginosa (strain PA7)): thiC (A6VD86)
- Pseudomonas putida (strain ATCC 47054 / DSM 6125 / CFBP 8728 / NCIMB 11950 / KT2440): thiC (Q88DA5)
- Pseudomonas putida (strain ATCC 700007 / DSM 6899 / JCM 31910 / BCRC 17059 / LMG 24140 / F1): thiC (A5W9V8)
- Pseudomonas putida (strain GB-1): thiC (B0KL24)
- Pseudomonas putida (strain W619): thiC (B1JAG3)
- Pseudomonas savastanoi pv. phaseolicola (strain 1448A / Race 6) (Pseudomonas syringae pv. phaseolicola (strain 1448A / Race 6)): thiC (Q48P32)
- Pseudomonas syringae pv. syringae (strain B728a): thiC (Q4ZZ08)
- Pseudomonas syringae pv. tomato (strain ATCC BAA-871 / DC3000): thiC (Q87VG1)
- Pseudothermotoga lettingae (strain ATCC BAA-301 / DSM 14385 / NBRC 107922 / TMO) (Thermotoga lettingae): thiC (A8F821)
- Psychrobacter arcticus (strain DSM 17307 / VKM B-2377 / 273-4): thiC (Q4FVJ8)
- Psychrobacter cryohalolentis (strain ATCC BAA-1226 / DSM 17306 / VKM B-2378 / K5): thiC (Q1QEM6)
- Pyrobaculum aerophilum (strain ATCC 51768 / DSM 7523 / JCM 9630 / CIP 104966 / NBRC 100827 / IM2): thiC (Q8ZZC0)
- Pyrococcus abyssi (strain GE5 / Orsay): thiC (Q9V0X8)
- Pyrococcus furiosus (strain ATCC 43587 / DSM 3638 / JCM 8422 / Vc1): thiC (Q8U0Q4)
- Ralstonia nicotianae (strain ATCC BAA-1114 / GMI1000) (Ralstonia solanacearum): thiC (Q8Y368)
- Rhizobium etli (strain ATCC 51251 / DSM 11541 / JCM 21823 / NBRC 15573 / CFN 42): thiC (Q2K206)
- Rhizobium meliloti (strain 1021) (Ensifer meliloti) (Sinorhizobium meliloti): thiC (Q92TI9)
- Rhizobium rhizogenes (strain K84 / ATCC BAA-868) (Agrobacterium radiobacter): thiC (B9JMY1)
- Rhizorhabdus wittichii (strain DSM 6014 / CCUG 31198 / JCM 15750 / NBRC 105917 / EY 4224 / RW1) (Sphingomonas wittichii): thiC (A5VB82)
- Rhodopirellula baltica (strain DSM 10527 / NCIMB 13988 / SH1): thiC (Q7UP26)
- Rhodopseudomonas palustris (strain ATCC BAA-98 / CGA009): thiC (P61427)
- Rhodopseudomonas palustris (strain BisA53): thiC (Q07PX1)
- Rhodopseudomonas palustris (strain BisB18): thiC (Q216H0)
- Rhodopseudomonas palustris (strain BisB5): thiC (Q133T3)
- Rhodopseudomonas palustris (strain HaA2): thiC (Q2IYP8)
- Rhodopseudomonas palustris (strain TIE-1): thiC (B3QFS9)
- Rhodospirillum rubrum (strain ATCC 11170 / ATH 1.1.1 / DSM 467 / LMG 4362 / NCIMB 8255 / S1): thiC (Q2RST7)
- Rippkaea orientalis (strain PCC 8801 / RF-1) (Cyanothece sp. (strain PCC 8801)): thiC (B7K508)
- Ruegeria sp. (strain TM1040) (Silicibacter sp.): thiC (Q1GEY0)
- Ruthia magnifica subsp. Calyptogena magnifica: thiC (A1AW65)
- Saccharolobus islandicus (strain L.S.2.15 / Lassen #1) (Sulfolobus islandicus): thiC (C3MMC3)
- Saccharolobus islandicus (strain M.14.25 / Kamchatka #1) (Sulfolobus islandicus): thiC (C3MX60)
- Saccharolobus islandicus (strain M.16.27) (Sulfolobus islandicus): thiC (C3N4K5)
- Saccharolobus islandicus (strain M.16.4 / Kamchatka #3) (Sulfolobus islandicus): thiC (C4KG47)
- Saccharolobus solfataricus (strain ATCC 35092 / DSM 1617 / JCM 11322 / P2) (Sulfolobus solfataricus): thiC1 (Q97YJ8), thiC2 (Q97X14)
- Saccharophagus degradans (strain 2-40 / ATCC 43961 / DSM 17024): thiC (Q21NU6)
- Salmonella agona (strain SL483): thiC (B5F1H7)
- Salmonella arizonae (strain ATCC BAA-731 / CDC346-86 / RSK2980): thiC (A9MHD6)
- Salmonella choleraesuis (strain SC-B67): thiC (Q57H61)
- Salmonella dublin (strain CT_02021853): thiC (B5FQK9)
- Salmonella enteritidis PT4 (strain P125109): thiC (B5QYE9)
- Salmonella gallinarum (strain 287/91 / NCTC 13346): thiC (B5RFJ0)
- Salmonella heidelberg (strain SL476): thiC (B4TCT3)
- Salmonella newport (strain SL254): thiC (B4T0Z6)
- Salmonella paratyphi A (strain AKU_12601): thiC (B5BJR3)
- Salmonella paratyphi A (strain ATCC 9150 / SARB42): thiC (Q5PKA6)
- Salmonella paratyphi B (strain ATCC BAA-1250 / SPB7): thiC (A9N0K6)
- Salmonella paratyphi C (strain RKS4594): thiC (C0Q2S6)
- Salmonella schwarzengrund (strain CVM19633): thiC (B4TQK4)
- Salmonella typhi: thiC (Q8Z326)
- Salmonella typhimurium (strain LT2 / SGSC1412 / ATCC 700720): thiC (Q9L9I7)
- Shewanella amazonensis (strain ATCC BAA-1098 / SB2B): thiC (A1S6Q9)
- Shewanella denitrificans (strain OS217 / ATCC BAA-1090 / DSM 15013): thiC (Q12NC2)
- Shewanella halifaxensis (strain HAW-EB4): thiC (B0TRP7)
- Shewanella loihica (strain ATCC BAA-1088 / PV-4): thiC (A3QER4)
- Shewanella oneidensis (strain ATCC 700550 / JCM 31522 / CIP 106686 / LMG 19005 / NCIMB 14063 / MR-1): thiC (Q8EED7)
- Shewanella pealeana (strain ATCC 700345 / ANG-SQ1): thiC (A8H566)
- Shewanella putrefaciens (strain CN-32 / ATCC BAA-453): thiC (A4Y6R2)
- Shewanella sediminis (strain HAW-EB3): thiC (A8FUU9)
- Shewanella woodyi (strain ATCC 51908 / MS32): thiC (B1KHI4)
- Shigella boydii serotype 18 (strain CDC 3083-94 / BS512): thiC (B2TWI1)
- Shigella boydii serotype 4 (strain Sb227): thiC (Q31U03)
- Shigella dysenteriae serotype 1 (strain Sd197): thiC (Q32AG7)
- Shigella flexneri: thiC (Q83PB8)
- Shigella flexneri serotype 5b (strain 8401): thiC (Q0SY06)
- Shigella sonnei (strain Ss046): thiC (Q3YUZ0)
- Solibacter usitatus (strain Ellin6076): thiC (Q028Z8)
- Sphingopyxis alaskensis (strain DSM 13593 / LMG 18877 / RB2256) (Sphingomonas alaskensis): thiC (Q1GQJ3)
- Stenotrophomonas maltophilia (strain K279a): thiC (B2FT70)
- Stenotrophomonas maltophilia (strain R551-3): thiC (B4SI60)
- Streptomyces avermitilis (strain ATCC 31267 / DSM 46492 / JCM 5070 / NBRC 14893 / NCIMB 12804 / NRRL 8165 / MA-4680): thiC (Q82FI7)
- Streptomyces coelicolor (strain ATCC BAA-471 / A3(2) / M145): thiC (Q9X9U0)
- Streptomyces griseus subsp. griseus (strain JCM 4626 / CBS 651.72 / NBRC 13350 / KCC S-0626 / ISP 5235): thiC (B1VPA3)
- Stutzerimonas stutzeri (strain A1501) (Pseudomonas stutzeri): thiC (A4VR38)
- Sulfolobus acidocaldarius (strain ATCC 33909 / DSM 639 / JCM 8929 / NBRC 15157 / NCIMB 11770): thiC (Q4JCB9)
- Sulfurimonas denitrificans (strain ATCC 33889 / DSM 1251) (Thiomicrospira denitrificans (strain ATCC 33889 / DSM 1251)): thiC (Q30QG8)
- Sulfurisphaera tokodaii (strain DSM 16993 / JCM 10545 / NBRC 100140 / 7) (Sulfolobus tokodaii): thiC (Q96ZH0)
- Synechococcus elongatus (strain ATCC 33912 / PCC 7942 / FACHB-805) (Anacystis nidulans R2): thiC (Q31P93)
- Synechococcus sp. (strain ATCC 27144 / PCC 6301 / SAUG 1402/1) (Anacystis nidulans): thiC (Q5N4X6)
- Synechococcus sp. (strain CC9311): thiC (Q0IDV6)
- Synechococcus sp. (strain CC9605): thiC (Q3AND3)
- Synechococcus sp. (strain CC9902): thiC (Q3B0I6)
- Synechococcus sp. (strain JA-2-3B'a(2-13)) (Cyanobacteria bacterium Yellowstone B-Prime): thiC (Q2JPK6)
- Synechococcus sp. (strain JA-3-3Ab) (Cyanobacteria bacterium Yellowstone A-Prime): thiC (Q2JY68)
- Synechococcus sp. (strain RCC307): thiC (A5GQ73)
- Synechococcus sp. (strain WH7803): thiC (A5GI51)
- Synechocystis sp. (strain ATCC 27184 / PCC 6803 / Kazusa): thiC (Q55894)
- Syntrophomonas wolfei subsp. wolfei (strain DSM 2245B / Goettingen): thiC (Q0AZ84)
- Syntrophotalea carbinolica (strain DSM 2380 / NBRC 103641 / GraBd1) (Pelobacter carbinolicus): thiC1 (Q3A7P7), thiC2 (Q3A2D2)
- Syntrophus aciditrophicus (strain SB): thiC (Q2LSU0)
- Teredinibacter turnerae (strain ATCC 39867 / T7901): thiC (C5BTK7)
- Thermoanaerobacter pseudethanolicus (strain ATCC 33223 / 39E) (Clostridium thermohydrosulfuricum): thiC (B0KD66)
- Thermoanaerobacter sp. (strain X514): thiC (B0K5Z9)
- Thermococcus gammatolerans (strain DSM 15229 / JCM 11827 / EJ3): thiC (C5A6A9)
- Thermococcus kodakarensis (strain ATCC BAA-918 / JCM 12380 / KOD1) (Pyrococcus kodakaraensis (strain KOD1)): thiC (Q5JD26)
- Thermodesulfovibrio yellowstonii (strain ATCC 51303 / DSM 11347 / YP87): thiC (B5YJ75)
- Thermosynechococcus vestitus (strain NIES-2133 / IAM M-273 / BP-1): thiC (Q8DLZ2)
- Thermotoga maritima (strain ATCC 43589 / DSM 3109 / JCM 10099 / NBRC 100826 / MSB8): thiC (Q9WZP5)
- Thermotoga neapolitana (strain ATCC 49049 / DSM 4359 / NBRC 107923 / NS-E): thiC (B9KAI3)
- Thermotoga petrophila (strain ATCC BAA-488 / DSM 13995 / JCM 10881 / RKU-1): thiC (A5IIZ7)
- Thermotoga sp. (strain RQ2): thiC (B1LCP2)
- Thermus thermophilus (strain ATCC 27634 / DSM 579 / HB8): thiC (Q5SKG5)
- Thermus thermophilus (strain ATCC BAA-163 / DSM 7039 / HB27): thiC (Q72KP6)
- Thiobacillus denitrificans (strain ATCC 25259 / T1): thiC (Q3SFG3)
- Trichodesmium erythraeum (strain IMS101): thiC (Q111Z9)
- Trichormus variabilis (strain ATCC 29413 / PCC 7937) (Anabaena variabilis): thiC (Q3MGA3)
- Variovorax paradoxus (strain S110): thiC (C5CM74)
- Vesicomyosocius okutanii subsp. Calyptogena okutanii (strain HA): thiC (A5CX15)
- Vibrio atlanticus (strain LGP32) (Vibrio splendidus (strain Mel32)): thiC (B7VMV7)
- Vibrio campbellii (strain ATCC BAA-1116): thiC (A7N141)
- Vibrio cholerae serotype O1 (strain ATCC 39315 / El Tor Inaba N16961): thiC (Q9KVS8)
- Vibrio cholerae serotype O1 (strain ATCC 39541 / Classical Ogawa 395 / O395): thiC (A5F4D2)
- Vibrio cholerae serotype O1 (strain M66-2): thiC (C3LPQ3)
- Vibrio parahaemolyticus serotype O3:K6 (strain RIMD 2210633): thiC (Q87KF0)
- Vibrio vulnificus (strain CMCP6): thiC (Q8DDL4)
- Vibrio vulnificus (strain YJ016): thiC (Q7MGM3)
- Wigglesworthia glossinidia brevipalpis: thiC (Q8D247)
- Wolinella succinogenes (strain ATCC 29543 / DSM 1740 / CCUG 13145 / JCM 31913 / LMG 7466 / NCTC 11488 / FDC 602W) (Vibrio succinogenes): thiC (Q7M818)
- Xanthomonas campestris pv. campestris (strain 8004): thiC (Q4UYF2)
- Xanthomonas campestris pv. campestris (strain ATCC 33913 / DSM 3586 / NCPPB 528 / LMG 568 / P 25): thiC (Q8P5L9)
- Xanthomonas campestris pv. campestris (strain B100): thiC (B0RP37)
- Xanthomonas citri pv. citri (strain 306): thiC (Q8PH13)
- Xanthomonas euvesicatoria pv. vesicatoria (strain 85-10) (Xanthomonas campestris pv. vesicatoria): thiC (Q3BPK7)
- Xanthomonas oryzae pv. oryzae (strain KACC10331 / KXO85): thiC (Q5H4C0)
- Xanthomonas oryzae pv. oryzae (strain MAFF 311018): thiC (Q2P755)
- Xanthomonas oryzae pv. oryzae (strain PXO99A): thiC (B2SNG3)
- Xylella fastidiosa (strain 9a5c): thiC (Q9PC93)
- Xylella fastidiosa (strain Temecula1 / ATCC 700964): thiC (Q87CY6)
- Yersinia pestis: thiC (Q8ZAQ2)
- Yersinia pseudotuberculosis serotype I (strain IP32953): thiC (Q66FP5)
- Zymomonas mobilis subsp. mobilis (strain ATCC 31821 / ZM4 / CP4): thiC (Q5NR58)

This is EC 4.1.99.17, phosphomethylpyrimidine synthase.
Class: Lyases (EC 4.-.-.-) > Carbon-carbon lyases (EC 4.1.-.-) > Other carbon-carbon lyases (EC 4.1.99.-)
Comments:
- Binds a [4Fe-4S] cluster that is coordinated by 3 cysteines and an exchangeable S-adenosyl-L-methionine molecule.
- The first stage of catalysis is reduction of the S-adenosyl-L-methionine to produce L-methionine and a 5'-deoxyadenosin-5'-yl radical that is crucial for the conversion of the substrate.
- Part of the pathway for thiamine biosynthesis.
